Reaction: H+ + NADPH + 5alpha-Androstane-3alpha-ol-17-one <-> NADP+ + 5alpha-Androstane-3alpha,17alpha-diol (SABIO-RK)

Mus musculus: With NAD(+) or NADP(+) as acceptor (EC 1.1.1), Akr1c21 (Q91WR5). Source: Characterization of 17alpha-hydroxysteroid dehydrogenase activity (17alpha-HSD) and its involvement in the biosynthesis of epitestosterone (PMID 16018803).
  - H+ + NADPH + 5alpha-Androstane-3alpha-ol-17-one => NADP+ + 5alpha-Androstane-3alpha,17alpha-diol; tissue spleen; rate law Michaelis-Menten; recombinant; pH 7.3, 37 °C; Vmax/Km(5alpha-Androstane-3alpha-ol-17-one) 0.005 l s^-1, Vmax 5e-09 mol/s, Km(5alpha-Androstane-3alpha-ol-17-one) 9e-07 M, concentration(NADPH) 0.01 M